Organism: Homo sapiens

Transport:
Potassium: Neuron, Cytoplasm => Neuron, Extracellular Space; transporter in Neuron, Cell Membrane

Subunits:
Potassium voltage-gated channel subfamily D member 2 (KCND2, UniProt Q9NZV8), 4 copies. Pore-forming (alpha) subunit of voltage-gated rapidly inactivating A-type potassium channels. May contribute to I(To) current in heart and I(Sa) current in neurons. Channel properties are modulated by interactions with other alpha subunits and with regulatory subunits
Kv channel-interacting protein 2 (KCNIP2, UniProt Q9NS61), 4 copies. Regulatory subunit of Kv4/D (Shal)-type voltage-gated rapidly inactivating A-type potassium channels. Probably modulates channels density, inactivation kinetics and rate of recovery from inactivation in a calcium-dependent and isoform-specific manner. In vitro, modulates KCND2/Kv4.2 and KCND3/Kv4.3 currents. Involved in KCND2 and KCND3 trafficking to the cell surface

Enzyme or complex: Voltage Gated Potassium Channel